MNXR176299: RXN-12182.c

Reaction: 6-(acylmethyl)-4-hydroxy-2H-pyran-2-one + 2 NADPH = POLY-HYDROXYLATED-TETRAKETIDE-PYRONE + 2 NADP(+)
Not balanced or not checked.
Compounds:
- 6-(acylmethyl)-4-hydroxy-2H-pyran-2-one (MNXM11844; chebi:85511), C7H5O4*, charge 0, SMILES [*]C(=O)CC1=CC(O)=CC(=O)O1
- NADPH (MNXM738702; chebi:57783), C21H26N7O17P3, charge -4, SMILES NC(=O)C1=CN([C@@H]2O[C@H](COP(=O)([O-])OP(=O)([O-])OC[C@H]3O[C@@H](N4C=NC5=C4N=CN=C5N)[C@H](OP(=O)([O-])[O-])[C@@H]3O)[C@@H](O)[C@H]2O)C=CC1
- POLY-HYDROXYLATED-TETRAKETIDE-PYRONE (MNXM21044; seedM:cpd27801), C7H7O4*, charge 0, SMILES [*]C(O)CC1=CC(O)=CC(=O)O1
- NADP(+) (MNXM5; chebi:58349), C21H25N7O17P3, charge -3, SMILES NC(=O)C1=CC=C[N+]([C@@H]2O[C@H](COP(=O)([O-])OP(=O)([O-])OC[C@H]3O[C@@H](N4C=NC5=C4N=CN=C5N)[C@H](OP(=O)([O-])[O-])[C@@H]3O)[C@@H](O)[C@H]2O)=C1

The same reaction in each source database:
- ModelSEED rxn22508 (RXN-12182.c): 2 NADPH + H+ + HYDROXYLATED-TETRAKETIDE-PYRONE = 2 NADP + POLY-HYDROXYLATED-TETRAKETIDE-PYRONE
